A compound

## Properties
Formula: C26H33NO9
Exact mass: 503.2155
Mol weight: 503.54

## Reactions
S-Adenosyl-L-methionine + Nocamycin E <=> S-Adenosyl-L-homocysteine + this compound (R12263, EC 2.1.1.351)

The compound described above: Nocamycin I
KEGG compound C22047

## Cross-references
PubChem: 384585107
